Automatic matches of the figure's words to Homo sapiens gene names (unchecked): PRKACB, ABL1, PRKAR2B, PRKAR2A, PPP1R1B, PRKAR1A, PRKAR1B, PRKACA, PRKACG

Caption: Hypothetical scheme showing symptomatic antiparkinsonian effects of c-Abl inhibitors. Depicted are the possible roles of c-Abl inhibitors at post-synaptic levels in the striatum. In the postsynaptic medium spiny neurons, dopamine deficiency may induce c-Abl activation to increase phosphorylation of Cdk5 at Tyr15 (Cdk5-Tyr15) and DARPP-32 at Thr75 (DARPP-32-Tyr75), resulting in an increased activity of the Cdk5/DARPP32-Thr75 pathway, which leads to parkinsonian symptoms. Thus, c-Abl inhibitors may exert symptomatic antiparkinsonian effects at the post-synaptic level. PD, Parkinson’s disease; D1R, D1-type dopamine receptor; D2R; D2-type dopamine receptor; Cdk5-pTyr15, Cdk5 with tyr15 phosphorylation; T34, Threonine 34; T75, Threonine 75.
Paper: c-Abl Inhibition Exerts Symptomatic Antiparkinsonian Effects Through a Striatal Postsynaptic Mechanism. Yu Zhou, et al. Front Pharmacol. 2018;9:1311. PMC6250819, FIGURE 3
Pathway figure: Hypothetical scheme showing symptomatic antiparkinsonian effects of c-Abl inhibitors
